SynGO synapse annotation of Lrrtm4
GO-CAM causal activity model. Organism: Mus musculus.
Rationale: "Text in Results: We found LRRTM4 signal at RBC terminals apposed to VIAAT-positive A17 boutons (Figure 1D). .... LRRTM4 puncta colocalized with GABAAα1R puncta (Figure 1E) at RBC terminals, confirming that LRRTM4 is present at GABAergic synapses." "Figure 1. LRRTM4 Localizes to GABAergic Synapses at Mouse Retinal Rod Bipolar Axon Terminals (A) Schematic of retinal pathways. (B) En face images show LRRTM4 immunofluorescence selectively localized at protein kinase C (PKC)-positive RBC terminals and not at type 6 ON cone BC terminals (white box). RBCs and ON cone BCs both express tdtomato in the Grm6-tdtomato transgenic line. (C) Higher magnification view of RBC and type 6 BC terminals with LRRTM4 immunolabeling. (D) LRRTM4 at RBC terminals (white arrow) is apposed to a VIAAT-immunopositive (green arrow) A17 bouton. (E) LRRTM4 within PKC positive RBC boutons colocalizes with GABAAα1 receptor puncta (arrows, left panel), but not with GABAAα3 receptor puncta (right panel)." 01/02/2021 Dnyanada: The paper shows that LRRTM4 puncta localises with postsynaptic GABAAa1R and lies opposite to presynaptic marker VIAAT (Figure 1D) in GABAergic synapses. However, the light microscopic images do not provide sufficient evidence in favour of "postsynaptic" localisation, and the term "synapse" is chosen.. Experimental description: "Method Details Immunohistochemistry Immunolabeling was performed on whole-mount retinas isolated in cold oxygenated mouse artificial cerebrospinal fluid (mACSF, pH 7.4) containing (in mM): 119 NaCl, 2.5 KCl, 2.5 CaCl2, 1.3 MgCl2, 1 NaH2PO4, 11 glucose, and 20 HEPES. "
Gene products: Lrrtm4

Annotated activities:
1. activity of Lrrtm4 [confocal microscopy, immunodetection assay, microscopy: PMID 31974009]
   occurs in: synapse (part of photoreceptor ribbon synapse) [PMID 31974009]
2. activity of Lrrtm4 [confocal microscopy, immunodetection assay, microscopy: PMID 31974009]
   occurs in: synapse (part of GABA-ergic synapse (part of retina)) [PMID 31974009]